# Hypopituitarism
KEGG disease H01700
Category: Endocrine and metabolic disease

Hypopituitarism is a chronic endocrine illness, and is the partial or complete insufficiency of anterior pituitary hormone secretion. Anterior pituitary is composed of five cell types that secrete growth hormone (GH), prolactin (PRL), follicle-stimulating hormone (FSH) and luteinizing hormone (LH), thyroid stimulating hormone (TSH) and corticotropin hormone (ACTH). Clinical manifestations of hypopituitarism are variable, often insidious in onset and dependent on the degree and severity of hormone deficiency. However, it is associated with increased mortality and morbidity. A variety of diseases may cause hypopituitarism and, accordingly, this disorder can be divided into two types depending on its cause. Primary hypopituitarism is caused by disorders of the pituitary gland itself and may be due to the loss, damage, or dysfunction of pituitary hormone-secreting cells. On the other hand, secondary hypopituitarism is the result of diseases of the hypothalamus or pituitary stalk interrupting the nerve or vascular connections to the pituitary gland, thereby reducing the secretion of the pituitary hormones. Hypopituitarism can be easily diagnosed by measuring basal pituitary and target hormone levels. MR imaging of the hypothalamo-pituitary region may provide essential information. The most common causes of primary hypopituitarism are pituitary adenoma and complications from surgery or radiation therapy for the treatment of pituitary adenoma. In rare cases, hypopituitarism has been observed when the infection occurs. Sheehan's syndrome is hypopituitarism caused by the postpartum hemorrhage of the pituitary gland. In still rarer cases, solitary or complicated pituitary hormone deficiency syndromes may occur due to genetic causes and typically affect children. The treatment of hypopituitarism typically involves a replacement of the deficient hormone but care must be taken because several studies have reported an increased incidence of cardiovascular disorders and number of deaths among these patients.

[Genes]
GHRH (growth hormone releasing hormone)
TRH receptor (thyrotropin releasing hormone receptor)

[Pathways]
Neuroactive ligand-receptor interaction (hsa04080)
Growth hormone synthesis, secretion and action (hsa04935)
Calcium signaling pathway (hsa04020)

[Subgroups]
Growth hormone deficiency
Hypogonadotropic hypogonadism
Adrenocorticotropic hormone deficiency
Isolated follicle-stimulating hormone deficiency
Isolated TSH deficiency

[Classification]
Human diseases in ICD-11 classification > 05 Endocrine, nutritional or metabolic diseases > Endocrine diseases > Disorders of the pituitary hormone system > 5A61  Hypofunction or certain other specified disorders of pituitary gland

[Cross-references]
ICD-11: 5A61.0
MeSH: D007018

[References]
Ascoli P and Cavagnini F. Hypopituitarism. Pituitary 9:335-42 (2006) doi:10.1007/s11102-006-0416-5
Reynaud R et al. Pituitary hormone deficiencies due to transcription factor gene alterations. Growth Horm IGF Res 14:442-8 (2004) doi:10.1016/j.ghir.2004.07.001
Kelberman D and Dattani MT. Hypopituitarism oddities: congenital causes. Horm Res 68 Suppl 5:138-44 (2007) doi:10.1159/000110610
